RPT3 (SGD:S000002802)
GO-CAM causal activity model. Organism: Saccharomyces cerevisiae S288C.

Annotated activities:
- RPT3 has ATP hydrolysis activity [sequence similarity: PMID 9584156]
- RPT3 acts in proteasome regulatory particle assembly [mutant phenotype: PMID 19412160]
- RPT3 acts in ubiquitin-dependent protein catabolic process [mutant phenotype: PMID 9724628]
- RPT3 acts in positive regulation of RNA polymerase II transcription preinitiation complex assembly [mutant phenotype: PMID 19843524]
Other statements:
- RPT3 (part of proteasome regulatory particle, base subcomplex) [direct assay: PMID 9741626]